Protein: tea2
Species: Schizosaccharomyces pombe
Database: Gene Ontology annotations (PomBase)
Regulator gene: SPBC1604.20c, kinesin family plus-end directed microtubule motor Tea2

Targets (2):
- tea1 (SPCC1223.06), cell end marker Tea1: target of plus-end-directed microtubule motor activity, experiment, during or as part of protein transport along microtubule to cell tip, PMID 11018050
- tip1 (SPAC3C7.12), CLIP170 family protein Tip1: target of plus-end-directed microtubule motor activity, mutant phenotype, during or as part of protein transport along microtubule to cell tip, PMID 12894167; target of plus-end-directed microtubule motor activity, mutant phenotype, during or as part of mitotic interphase, protein transport along microtubule to cell tip, PMID 15177031
